Compound: (3R)-3-Hydroxyacyl-CoA
KEGG compound C01086
Also called: (R)-3-Hydroxyacyl-CoA

## Properties
Formula: C24H39N7O18P3SR

## Reactions
(3R)-3-Hydroxyacyl-CoA + NADP+ <=> 3-Oxoacyl-CoA + NADPH + H+ (R01779, EC 1.1.1.36)
(3R)-3-Hydroxyacyl-CoA <=> cis-2,3-Dehydroacyl-CoA + H2O (R03224, EC 4.2.1.17)
(3R)-3-Hydroxyacyl-CoA <=> trans-2,3-Dehydroacyl-CoA + H2O (R09698, EC 4.2.1.119)
(3R)-3-Hydroxyacyl-CoA + Poly[(R)-3-hydroxyalkanoate]n(n) <=> CoA + Poly[(R)-3-hydroxyalkanoate]n(n+1) (R12791, EC 2.3.1.304)

## Comment
Generic compound in reaction hierarchy

## Cross-references
PubChem: 4321
